Pathway figure: Coexpression network of the pink and darkorange modules according to WGCNA
Paper: Transcriptomic profiling of Solanum peruvianum LA3858 revealed a Mi-3-mediated hypersensitive response to Meloidogyne incognita. Chong Du, et al. BMC Genomics. 2020;21:250. PMC7092525, F10

Caption: Coexpression network of the pink and darkorange modules according to WGCNA. (a) and (b) represent the darkorange and pink modules, respectively, which were filtered from the six modules by WGCNA. The red circles represent hub genes in the darkorange and pink modules, the pathway “plant-pathogen interaction” are significantly enriched
